# 1-hydroxy-2-naphthoate hydroxylase
EC 1.14.13.135
Class: Oxidoreductases > Acting on paired donors, with incorporation or reduction of molecular oxygen > With NADH or NADPH as one donor, and incorporation of one atom of oxygen into the other donor
Systematic name: 1-hydroxy-2-naphthoate,NAD(P)H:oxygen oxidoreductase (2-hydroxylating, decarboxylating)
Also called: 1-hydroxy-2-naphthoic acid hydroxylase

## Reaction
  1-hydroxy-2-naphthoate + NAD(P)H + H+ + O2 = 1,2-dihydroxynaphthalene + NAD(P)+ + H2O + CO2

## Reactions in KEGG
  1-Hydroxy-2-naphthoate + NADH + H+ + Oxygen <=> Naphthalene-1,2-diol + CO2 + NAD+ + H2O (R05632)
  1-Hydroxy-2-naphthoate + NADPH + H+ + Oxygen <=> Naphthalene-1,2-diol + NADP+ + H2O + CO2 (R09818)

## Substrates
  1-hydroxy-2-naphthoate; NADH; NADPH; H+; O2

## Products
  1,2-dihydroxynaphthalene; NAD+; NADP+; H2O; CO2

## Comment
  The enzyme is involved in the catabolic pathway for the degradation of chrysene in some bacteria [2].

## History
  EC 1.14.13.135 created 2011

## References
  Deveryshetty J and Phale PS. Biodegradation of phenanthrene by Alcaligenes sp. strain PPH: partial purification and characterization of 1-hydroxy-2-naphthoic acid hydroxylase. FEMS Microbiol Lett 311:93-101 (2010) PMID:20727010
  Nayak AS et al. A catabolic pathway for the degradation of chrysene by Pseudoxanthomonas sp. PNK-04. FEMS Microbiol Lett 320:128-34 (2011) PMID:21545490
